Curated chemical-gene interactions, Comparative Toxicogenomics Database
Organism: Homo sapiens

Interactions in context:
- the compound inhibits the reaction [Lipopolysaccharides results in increased expression of TNF protein] (PMID 2311978)

Effects on cell and tissue processes:
- the compound results in decreased lipid catabolic process, in Colon (PMID 16150956)

Compound: Lactulose (MeSH D007792)
